RHEA:76191: carnosine(out) + 2 H(+)(out) = carnosine(in) + 2 H(+)(in)

Left side:
- carnosine [carnosine zwitterion] (outside): CHEBI:57485; formula C9H14N4O3, charge 0; SMILES [NH3+]CCC(=O)N[C@@H](Cc1c[nH]cn1)C(=O)[O-]
- 2 x H(+) [hydron] (outside): CHEBI:15378; formula H, charge 1; SMILES [H+]
Right side:
- carnosine [carnosine zwitterion] (inside): CHEBI:57485; formula C9H14N4O3, charge 0; SMILES [NH3+]CCC(=O)N[C@@H](Cc1c[nH]cn1)C(=O)[O-]
- 2 x H(+) [hydron] (inside): CHEBI:15378; formula H, charge 1; SMILES [H+]
Reaction SMILES (left to right): [NH3+]CCC(=O)N[C@@H](CC1=CNC=N1)C(=O)[O-].[H+].[H+]>>[NH3+]CCC(=O)N[C@@H](CC1=CNC=N1)C(=O)[O-].[H+].[H+]
Status: approved, transport across a membrane, chemically balanced.
Specific form of: a dipeptide(out) + 2 H(+)(out) = a dipeptide(in) + 2 H(+)(in) (RHEA:76179)

Enzymes curated in Swiss-Prot (5 proteins, 5 organisms):
- Homo sapiens (Human): SLC15A2, Solute carrier family 15 member 2 (Q16348; physiological direction left-to-right; experimental; PMID:31073693)
- Rattus norvegicus (Rat): Slc15a2, Solute carrier family 15 member 2 (Q63424; physiological direction left-to-right; experimental; PMID:15056281)
- Danio rerio (Zebrafish) (Brachydanio rerio): slc15a2, Solute carrier family 15 member 2 (B0S6T2; physiological direction left-to-right; by similarity)
- Mus musculus (Mouse): Slc15a2, Solute carrier family 15 member 2 (Q9ES07; physiological direction left-to-right; by similarity)
- Oryctolagus cuniculus (Rabbit): SLC15A2, Solute carrier family 15 member 2 (P46029; physiological direction left-to-right; by similarity)

Literature: PMID:15056281
